Hymecromone
Sus scrofa, Comparative Toxicogenomics Database, MeSH D006923

Hymecromone results in decreased expression of mRNA:
- CD44, FBN1, FN1, TNC, VCAN (PMID 23139787)

Hymecromone results in decreased expression of protein:
- FN1, VCAN (PMID 23139787)
